Chlorine
Mus musculus, Comparative Toxicogenomics Database, MeSH D002713

Chlorine results in increased expression of protein:
- Ccl11, Ccl2, Ccl3, Ccl5, Csf2, Csf3, Ifng, Il12a, Il12b, Il13, Il1b, Il6, Tnf (PMID 23146759)
- Ager, Cat, H2ax, Hmox1, Mmp9, Sftpd (PMID 36690086)
- Arg1 (PMID 30189237)
- Cxcl1 (PMID 20348278)
- Retnla (PMID 24582687)

Chlorine results in increased expression of mRNA:
- Ccl12, Ccl6, Ccl7, Ccl8, Chil3, Clec4d, Ifi204, Il4ra, Il6, Mrc1, Plac8, Serpinb2, Siglec1, Slpi (PMID 30189237)
- Arg1, Ccl2, Ccl20, Cxcl1, Ptgs2, Retnla (PMID 24582687)

Chlorine affects the expression of protein:
- Sftpb, Sftpd (PMID 24582687)

Chlorine affects the expression of mRNA:
- Il1b (PMID 24582687)

Interactions in context:
- [Chlorine binds to Cytidine] which results in decreased expression of CCL5 mRNA (PMID 31066272)
- triptolide inhibits the reaction [Chlorine results in increased expression of CXCL1 protein] (PMID 20348278)
- [Chlorine binds to Cytidine] which results in increased expression of IL1B mRNA (PMID 31066272)
- [Chlorine binds to Cytidine] which results in increased expression of IL1B protein (PMID 31066272)

Effects on cell and tissue processes:
- Chlorine results in increased cell migration, in Lung, Neutrophils (PMID 25497111)
- [Dexamethasone co-treated with Acetylcysteine] inhibits the reaction [Chlorine results in increased cell migration], in Lung, Neutrophils (PMID 25497111)
- Dexamethasone inhibits the reaction [Chlorine results in increased cell migration], in Lung, Neutrophils (PMID 25497111)
- triptolide inhibits the reaction [Chlorine results in increased cell migration], in Lung, Neutrophils (PMID 25497111)
- Chlorine results in increased monocyte extravasation, in Bronchi, Pulmonary Alveoli (PMID 36690086)
- [Chlorine binds to Cytidine] which results in increased positive regulation of protein import into nucleus, in Macrophages, Cell Line (PMID 31066272)
- [[Chlorine binds to Cytidine] which results in increased positive regulation of protein import into nucleus] which affects the localization of RELA protein, in Macrophages, Cell Line (PMID 31066272)
